# BEGAIN
Organism: Homo sapiens
Identifier: Q9BUH8
Protein name: Brain-enriched guanylate kinase-associated protein

Regulation collected from pathway and interaction resources:
ATM (Serine-protein kinase ATM) acts on BEGAIN [SPIKE; PMID 17525332]
Binding partners, no direction known: ABLIM1 [HPRD, SPIKE; PMID 16189514]; ATPAF2 [HINT, HuRI; PMID 25910212]; BAHD1 [HPRD, SPIKE; PMID 16189514]; CATSPER1 [HPRD, SPIKE; PMID 16189514]; DEF6 [HPRD, SPIKE; PMID 16189514]; DLG4 [HINT, HPRD; PMID 9756850]; DTNB [HPRD, HuRI, SPIKE; PMID 16189514]; ENKD1 [HPRD, HuRI, IntAct; PMID 16189514, 32296183]; FAM107A [HPRD, SPIKE; PMID 16189514]; GFI1B [HPRD, SPIKE; PMID 16713569]; HGS [HPRD, SPIKE; PMID 16189514]; KIAA0408 [HPRD, SPIKE; PMID 16189514]; RBL1 [HPRD, InnateDB, SPIKE; PMID 16189514]; RIBC2 [HPRD, SPIKE; PMID 16189514]; TRIM27 [HPRD, SPIKE; PMID 16189514]; USP2 [HPRD, SPIKE; PMID 16189514]; ZFP64 [HPRD, SPIKE; PMID 16189514]; ZNF250 [HPRD, SPIKE; PMID 16189514]; ZNF417 [HPRD, HuRI, IntAct, SPIKE; PMID 16189514, 32296183]; ZNF774 [HuRI, IntAct; PMID 25416956, 32296183]

Intercellular roles and location: intracellular